2-Chloromaleylacetate (cpd03770) in ModelSEED biochemistry

formula C6H3ClO5, charge -2, mass 190.0; SMILES O=C([O-])CC(=O)/C=C(/Cl)C(=O)[O-]; InChIKey QOHGUQUQCPIROQ-DAFODLJHSA-L

KEGG C06329; MetaCyc 2-CHLOROMALEYLACETATE

Formed in:
- O2 + 6-Chlorohydroxyquinol => 2 H+ + 2-Chloromaleylacetate (rxn03493)
- H2O + O2 + 2,6-Dichlorohydroquinone => 3 H+ + Cl- + 2-Chloromaleylacetate (rxn03708, EC 1.13.11.-)
- H2O + cis-2-Chlorodienelactone => ADP + 2-Chloromaleylacetate (rxn31706, EC 3.1.1.45)
- NAD-P-OR-NOP + 5-chloro-3-oxoadipate <=> H+ + 2-Chloromaleylacetate + NADH-P-OR-NOP (rxn42998)
Consumed in:
- NADH + 2-Chloromaleylacetate <=> NAD + Maleylacetate (rxn03656, EC 1.3.1.32)
- H+ + 2-Chloromaleylacetate => H2O + cis-2-Chlorodienelactone (rxn03801, EC 3.1.1.45)
- NADH + 2-Chloromaleylacetate <=> NAD + Cl- + Maleylacetate (rxn06904, EC 1.3.1.32)
- H+ + 2-Chloromaleylacetate => H2O + trans-2-Chlorodienelactone (rxn19477)